MNXR110423: R06653

Reaction: tetrangulol = 19-hydroxytetrangulol
Not balanced or not checked.
Compounds:
- tetrangulol (MNXM5307; chebi:32212), C19H12O4, charge 0, SMILES CC1=CC2=CC=C3C(=O)C4=C(O)C=CC=C4C(=O)C3=C2C(O)=C1
- 19-hydroxytetrangulol (MNXM6655; chebi:31063), C19H12O5, charge 0, SMILES O=C1C2=CC=C3C=C(CO)C=C(O)C3=C2C(=O)C2=CC=CC(O)=C12

The same reaction in each source database:
- KEGG R06653: Tetrangulol <=> 19-Hydroxytetrangulol
- ModelSEED rxn04488 (R06653): Tetrangulol = 19-Hydroxytetrangulol
